Doxorubicin biosynthetic gene cluster (DoBISCUIT) (part 1 of 3)

Organism: Streptomyces peucetius subsp. caesius; strain ATCC 29050 (=NBRC 100596)

Genes, in cluster order
- dnmL (Adria_00080, L47163 655-1710, +): putative glucose-1-phosphate thymidylyltransferase putative dTDP-glucose synthase. daunosamine; 2.3 modification addition of sugar moiety
- dnmM (Adria_00090, L47163 1707-1892, +): putative dTDP-glucose 4,6-dehydratase(fragment). 5.2 function unknown
  note: truncated
  PMID 8932700: The dnrM gene in Streptomyces peucetius contains a naturally occurring frameshift mutation that is suppressed by another locus outside of the daunorubicin-production gene cluster. (Microbiology. , 1996) Curator's comment: DnrMはdTDP-D-glucose dehydratasesに高い配列類似性を示すが、翻訳の中途終止を引き起こすDNA配列フレームシフトがある。 dnrMの不活化、相補実験によっても、Daunorubicin (DNR)生合成に関与しないことが確認されている。 Doxorubicin (DXR) 産生株Streptomyces peucetius ATCC 27952において、rmbBがこの機能を担うことが確認されている[PMID: 19777229]。
- dnrN (Adria_00100, L37338 3333-2725, -): LuxR family transcriptional activator. 4.1 transcriptional regulator
  note: putative
  PMID 7868594: Regulation of daunorubicin production in Streptomyces peucetius by the dnrR2 locus. (J Bacteriol. , 1995) PMID 8892835: The DnrN protein of Streptomyces peucetius, a pseudo-response regulator, is a DNA-binding protein involved in the regulation of daunorubicin biosynthesis. (J Bacteriol. , 1996) PMID 10846224: The dnrO gene encodes a DNA-binding protein that regulates daunorubicin production in Streptomyces peucetius by controlling expression of the dnrN pseudo response regulator gene. (Microbiology. , 2000) PMID 20122958: The activator/repressor protein DnrO of Streptomyces peucetius binds to DNA without changing its topology. (Int J Biol Macromol. , 2010) PMID 20529134: Modulation of dnrN expression by intracellular levels of DnrO and daunorubicin in Streptomyces peucetius. (FEMS Microbiol Lett. , 2010) PMID 20158521: Daunorubicin efflux in Streptomyces peucetius modulates biosynthesis by feedback regulation. (FEMS Microbiol Lett. , 2010) Curator's comment: [PMID: 7868594](1995) DnrNはresponse regulatorに配列は似ているが、putative phosphorylation siteの置換(D55E, D55N)をしても活性が完全にはなくならず、近くにHKが見当たらないことからpseudo-response regulatorとも呼ばれている。 dnrN::aphII mutationはdnrIで相補可能。 dnrI::aphII mutantはdnrNで相補できない。 よってdrnNがdnrIの転写を活性化するというregulatory cascadeの存在が示唆される。 --- [PMID: 8892835](1996) DnrNをE.coliで過剰発現し、抽出液でgel mobility shift analysis. DnrNは高い親和性で、dnrI promoter領域に特異的に結合する。 wild-type DnrNとputative phosphorylation site置換(D55N)mutantで結合能力に違いがなく、DnrNのリン酸化はDNA bindingに必要ない。 dnrN発現がDNR産生と同時
- dnrO (Adria_00110, L37338 3767-4789, +): transcriptional activator/repressor. 4.1 transcriptional regulator
  note: putative
  PMID 7868594: Regulation of daunorubicin production in Streptomyces peucetius by the dnrR2 locus. (J Bacteriol. , 1995) PMID 10846224: The dnrO gene encodes a DNA-binding protein that regulates daunorubicin production in Streptomyces peucetius by controlling expression of the dnrN pseudo response regulator gene. (Microbiology. , 2000) PMID 20122958: The activator/repressor protein DnrO of Streptomyces peucetius binds to DNA without changing its topology. (Int J Biol Macromol. , 2010) PMID 20529134: Modulation of dnrN expression by intracellular levels of DnrO and daunorubicin in Streptomyces peucetius. (FEMS Microbiol Lett. , 2010) PMID 20158521: Daunorubicin efflux in Streptomyces peucetius modulates biosynthesis by feedback regulation. (FEMS Microbiol Lett. , 2010) Curator's comment: [PMID: 7868594](1995) dnrR2 locusの解析。 dnrOについては配列解析のみ。repressorに似ている。 --- 続報いくつかあり。 [PMID: 10846224](2000) dnrO::aphII mutant strainはdaunorubicin (DNR)非産生。 このmutant strainにdnrN or dnrI を導入すると生合成可能。 dnrI 発現はDnrNが必要なことがわかっているので、dnrN発現にDnrOが必要ということが示される。 DnrO → dnrN = DnrN → dnrI = DnrI →DNR生合成genes DnrOをE.coliで過剰発現し、抽出液でmobility shift DNA-binding assays。 DnrOが特異的にoverlapping dnrN/dnrO(p1) promoter regionへ結合するので、DnrOはdnrNとdnrOの両方の発現を調節するかもしれない。 --- その後、別グループでも報告あり。 [PMID: 20122958][PMID: 20529134][PMID: 20158521](2010) dnrO, dnrN, dnrI, DNRが関与する細胞内DNR濃度維持システムが提唱されている。 DnrOはDnrNと競合してfeedback的にDNRの細胞内濃度を調節している。
- dnrF (Adria_00115, U18082 6740-5271, -): aklavinone C-11 hydroxylase. 3.1 modification hydroxylation
  PMID 7773378: Streptomyces peucetius daunorubicin biosynthesis gene, dnrF: sequence and heterologous expression. (Microbiology. , 1995) Curator's comment: S.lividans TK23とE.coliでのdnrF異種性発現、抽出液での酵素変換測定。 DnrFは、aklavinone → RHOへのC-11 hydroxylationを担う。 基質特異性が高い。
- drrA (Adria_00130, M73758 7562-8554, +): multidrug resistance ABC transporter ATP-binding protein. 4.3 transport
  note: protein has ATP binding site
  PMID 1924314: A bacterial analog of the mdr gene of mammalian tumor cells is present in Streptomyces peucetius, the producer of daunorubicin and doxorubicin. (Proc Natl Acad Sci U S A. , 1991) PMID 9006006: Expression and characterization of DrrA and DrrB proteins of Streptomyces peucetius in Escherichia coli: DrrA is an ATP binding protein. (J Bacteriol. , 1997) PMID 15709779: Biochemical characterization of domains in the membrane subunit DrrB that interact with the ABC subunit DrrA: identification of a conserved motif. (Biochemistry. , 2005) PMID 19063901: Translational coupling controls expression and function of the DrrAB drug efflux pump. (J Mol Biol. , 2009) PMID 20158521: Daunorubicin efflux in Streptomyces peucetius modulates biosynthesis by feedback regulation. (FEMS Microbiol Lett. , 2010) PMID 24634217: The DrrAB efflux system of Streptomyces peucetius is a multidrug transporter of broad substrate specificity. (J Biol Chem. , 2014) PMID 25721665: Characterization of a novel domain 'GATE' in the ABC protein DrrA and its role in drug efflux by the DrrAB complex. (Biochem Biophys Res Commun. , 2015) Curator's comment: [PMID: 1924314](1991) DrrAは排出ABC transporterのATP結合タンパク質。Mg2+依存的にATP (or GTP) を結合。 doxorubicin or daunorubicinの添加で活性が上昇。 DrrBはABC-2 type transporterといわれているもの。 -- さらにいくつかの続報がでており、DrrABはATP依存的なdoxorubicinとdaunorubicinの排出ポンプとされている(PMID: 15709779など)。 上記著者らでの最新の続報は、[PMID: 19063901] -- 違うグループでも報告あり。 上記既報をrefとして採用している。 [PMID: 20158521](2010) drrAB(-)mutantはDNRに
- drrB (Adria_00140, M73758 8551-9402, +): multidrug resistance ABC transporter permease protein. 4.3 transport
  note: hydrophobic protein
  PMID 1924314: A bacterial analog of the mdr gene of mammalian tumor cells is present in Streptomyces peucetius, the producer of daunorubicin and doxorubicin. (Proc Natl Acad Sci U S A. , 1991) PMID 9006006: Expression and characterization of DrrA and DrrB proteins of Streptomyces peucetius in Escherichia coli: DrrA is an ATP binding protein. (J Bacteriol. , 1997) PMID 15709779: Biochemical characterization of domains in the membrane subunit DrrB that interact with the ABC subunit DrrA: identification of a conserved motif. (Biochemistry. , 2005) PMID 19063901: Translational coupling controls expression and function of the DrrAB drug efflux pump. (J Mol Biol. , 2009) PMID 20158521: Daunorubicin efflux in Streptomyces peucetius modulates biosynthesis by feedback regulation. (FEMS Microbiol Lett. , 2010) PMID 24634217: The DrrAB efflux system of Streptomyces peucetius is a multidrug transporter of broad substrate specificity. (J Biol Chem. , 2014) Curator's comment: [PMID: 1924314](1991) DrrAは排出ABC transporterのATP結合タンパク質。Mg2+依存的にATP (or GTP) を結合。 doxorubicin(DXR) or daunorubicin(DNR)の添加で活性が上昇。 DrrBはABC-2 type transporterといわれているもの。 -- さらにいくつかの続報がでており、DrrABはATP依存的なDXRとDNRの排出ポンプとされている(PMID: 15709779)。 上記著者らでの最新の続報は[PMID: 19063901](2009) -- 違うグループでも報告あり。 上記既報をrefとして採用している。 [PMID: 20158521](2010) drrAB(-)mutantはDNRに高い感受性あり。 このmutantはwildと比べて、薬剤産生が10倍減。 key regulator dnrI and polyketide synthase gene dpsAの発現が激減。 regulatory genes dnrO and dnrNの発現は増。 これらの結果から細胞内DNR濃度に基づくFeedback regulati
- Adria_00150 (M73758 9454-9814, +): hypothetical protein(fragment). 5.4 hypothetical protein
  note: located downstream of drrB gene
  PMID 1924314: A bacterial analog of the mdr gene of mammalian tumor cells is present in Streptomyces peucetius, the producer of daunorubicin and doxorubicin. (Proc Natl Acad Sci U S A. , 1991) Curator's comment: drrAB locusの解析の際にdrrBの下流に見つかったORFだが詳細記載なし。
- dnrX (Adria_00170, AF048833 11026-9815, -): putative NDP-hexose C-3 C-methyltransferase. baumycin; 5.1 general function
- dpsY (Adria_00160, AF048833 11897-11079, -): cyclase. 2nd and 3rd ring; 3.4 other modification
  note: DpsY; component of daunorubicin/doxorubicin polyketide synthase
  PMID 9573189: The Streptomyces peucetius dpsY and dnrX genes govern early and late steps of daunorubicin and doxorubicin biosynthesis. (J Bacteriol. , 1998) PMID 10419974: The Streptomyces peucetius dpsC gene determines the choice of starter unit in biosynthesis of the daunorubicin polyketide. (J Bacteriol. , 1999) PMID 11520231: Production of aromatic minimal polyketides by the daunorubicin polyketide synthase genes reveals the incompatibility of the heterologous DpsY and JadI cyclases. (J Nat Prod. , 2001) PMID 12715874: Studies on a second and third ring cyclization in anthracycline biosynthesis. (J Antibiot (Tokyo). , 2003) Curator's comment: [PMID: 9573189](1998) daunorubicin(DNR),doxorubicin(DXR)生合成に関与。 mutantが別の変換体であるUWM5を蓄積することから、合成系初期の12-deoxyaklanonic acid(aklanonic acid)形成反応を触媒すると考えられる。 -- 同じ著者らの続報。 [PMID: 10419974](1999) pWHM1011: tcmJ+dpsABCDGEF = UWM5 pWHM1012: tcmJ+dpsABCDGEFY = AA dpsYがないとshunt産物UWM5産生。 dpsYがあるとaklanonic acid(AA)産生。 -- [PMID: 11520231](2001) jadomycinのcyclase JadI とDXR/DNRのcyclase DpsYを比較検討。 JadI の存在下ではangucyclineが、DpsYの存在下ではDNRが形成されることをplasmidによる生合成genesの異種発現で確認。 JadI とDpsYを入れ替えての期待された新規化合物産生はできなかった。 -- [PMID: 12715874](2003) 異種性遺伝子発現によるanthracycline生合成での2nd and 3rd ring cyclizationの研究に焦点を合わせた論文。DpsYについて上記論文を引用している。 anthracycline非産生Streptomyces peucetius mutant D2とのaa比較により、重要なaaを同定している。
- dnmZ (Adria_00180, AF006633 12060-13088, +): dTDP-L-epivancosamine nitrososynthase FAD-dependent oxidoreductase. baumycin; 5.1 general function
  note: DnmZ
  PMID 9209071: Cloning and characterization of the Streptomyces peucetius dnmZUV genes encoding three enzymes required for biosynthesis of the daunorubicin precursor thymidine diphospho-L-daunosamine. (J Bacteriol. , 1997) PMID 10631513: A two-plasmid system for the glycosylation of polyketide antibiotics: bioconversion of epsilon-rhodomycinone to rhodomycin D. (Chem Biol. , 1999) PMID 23885759: Nitrososynthase-triggered oxidative carbon-carbon bond cleavage in baumycin biosynthesis. (J Am Chem Soc. , 2013) PMID 26457508: Structure of DnmZ, a nitrososynthase in the Streptomyces peucetius anthracycline biosynthetic pathway. (Acta Crystallogr F Struct Biol Commun. , 2015) Curator's comment: [PMID: 9209071](1997) dnmZ: Unknown dnmZ::aphII strainは最終aglyconeのRHOを蓄積。 このmutantへのdnmZ or dnmUVの導入はDaunorubicin (DNR)産生を回復せず。dnmZUVの導入で回復。 acyl-CoA dehydrogenaseとのidは低く、実験によっても否定されている。 --- 同じ著者らの続報。 [PMID: 10631513](1999) dnmZ: Unknown; putative flavoprotein S.peucetius mutant WMH1629(dnmZ::aphII, dnmU, dnmZ)はRHO蓄積。 pWHM1906(dnrI+dnmJVUZTQS)導入で相補されDNR/DXR産生回復。 pWHM1916(dnrI+dnmJVUZHTWQSのdnmZをin-frame deletionしたもの)導入でもDNR/DXR産生はwildと変わらず。 polar effectは、dnmZについては述べていない。 異種性ホストS.lividansにおけるL-daunosamineの生合成と付着のための最少の情報はdnmLMJVUTS genesによってコードされ、dnmZ and dnrHは必要ではない。dnmW and dnmQは絶対的に必須というわけではない。(ただ、S.lividansが代替酵素を持っているための結果なのかは、精製された酵素での実験をしてみないとわからない。) Related Reference ACC A0A0R4I990 PmId PMID 26457508: Structure of DnmZ, a nitrososynthase in the Streptomyces peucetius anthracycline biosyn
- dnmU (Adria_00190, AF006633 13135-13761, +): NDP-hexose epimerase. daunosamine; 2.3 modification addition of sugar moiety; EC 5.1.3.-
  note: DnmU
  PMID 9209071: Cloning and characterization of the Streptomyces peucetius dnmZUV genes encoding three enzymes required for biosynthesis of the daunorubicin precursor thymidine diphospho-L-daunosamine. (J Bacteriol. , 1997) PMID 10631513: A two-plasmid system for the glycosylation of polyketide antibiotics: bioconversion of epsilon-rhodomycinone to rhodomycin D. (Chem Biol. , 1999) PMID 11129052: Analysis of genes involved in 6-deoxyhexose biosynthesis and transfer in Saccharopolyspora erythraea. (Mol Gen Genet. , 2000) Curator's comment: [PMID: 9209071](1997) dTDP-L-daunosamineの生合成に必要なdnmZUV genesのクローニングと特徴づけ。 dnmU: dTDP-4-keto-6-deoxyglucose またはそれより後の中間体のL-立体異性体の合成 WHM1673 mutant strainの表現型と相補の結果から、DnmUはdaunosamine (DNR)生合成に必要。 配列類似性から、DnmUはDNR生合成においてdTDP-4-keto-6-deoxyglucose-3(5)-epimeraseとして機能すると示唆される。でもこれが本当の基質かどうかは分からない。 --- [PMID: 10631513](1999) 異種性ホストにおけるL-daunosamineの生合成と付着のための最少の情報は、dnmLMJVUTS genesによってコードされる。 -- [PMID: 11129052](2000) S. erythraea eryBVII deletion mutantはeryBVII またはS. peucetius_dnmUで相補可能、erythromycin A 産生を回復する。 S. peucetius DSM 40754(Other collection no.: ATCC 29050)由来dnmUを使用している。 -- [PMID: 15977277](2005) abstract dTDP-4-keto-6-deoxyglucose 3,5-epimeraseとして働くRmlCをDnmUで置換できた(in vitro)。 しかしhomologでの実験結果などから、DnmUはvivoでC-5 epimerizationのみを触媒すると結論づけている。 Related Reference ACC Q9S0P2 NITE Aver_00150 PmId PMID 11451669: Insights about the biosynthesis of the avermectin deoxysugar L-oleandrose through heterologous expression of Streptomyces avermitilis deo
- dnmV (Adria_00200, AF006633 13769-14692, +): NDP-hexose C-4 ketoreductase. daunosamine; 2.3 modification addition of sugar moiety
  note: DnmV
  PMID 9209071: Cloning and characterization of the Streptomyces peucetius dnmZUV genes encoding three enzymes required for biosynthesis of the daunorubicin precursor thymidine diphospho-L-daunosamine. (J Bacteriol. , 1997) PMID 10631513: A two-plasmid system for the glycosylation of polyketide antibiotics: bioconversion of epsilon-rhodomycinone to rhodomycin D. (Chem Biol. , 1999) PMID 9447597: Production of the antitumor drug epirubicin (4'-epidoxorubicin) and its precursor by a genetically engineered strain of Streptomyces peucetius. (Nat Biotechnol. , 1998) Curator's comment: [PMID: 9209071](1997) dTDP-L-daunosamineの生合成に必要なdnmZUV genesのクローニングと特徴づけ。 dnmV: 4-keto基の還元 dnmV不活化mutant産物解析と相補による回復から、daunosamine生合成に関与することは確認されている。dTDP-4-ketodeoxyhexulose ketoreductase機能の割り当ては配列解析に基づく。 --- [PMID: 10631513](1999) 異種性ホストにおけるL-daunosamineの生合成と付着のための最少の情報は、dnmLMJVUTS genesによってコードされる。 DnmVとavrE and eryBIV genesの産物は、DNR and DXRに由来する4'-epimeric anthracyclinesの合成を通して、dTDP-4-ketohexulose reductasesであることが証明されている(ref26)。 ↓そのref26 [PMID: 9447597](1998) abstract S.peucetius dnmV mutantに、Streptomyces avermitilis avrE or Saccharopolyspora eryBIV genesを異種性に導入すると、epirubicin (4'-epidoxorubicin) and 4'-epidaunorubicinを形成。 Saccharopolyspora eryBIV = dTDP-4-keto-6-deoxy-L-hexose 4-reductase
- dnmJ (Adria_00220, M80237 15963-14851, -): putative NDP-hexose C-3 aminotransferase. daunosamine; 2.3 modification addition of sugar moiety; EC 2.6.1.-
  PMID 7868593: Functional characterization and transcriptional analysis of the dnrR1 locus, which controls daunorubicin biosynthesis in Streptomyces peucetius. (J Bacteriol. , 1995) PMID 9209071: Cloning and characterization of the Streptomyces peucetius dnmZUV genes encoding three enzymes required for biosynthesis of the daunorubicin precursor thymidine diphospho-L-daunosamine. (J Bacteriol. , 1997) PMID 10631513: A two-plasmid system for the glycosylation of polyketide antibiotics: bioconversion of epsilon-rhodomycinone to rhodomycin D. (Chem Biol. , 1999) Curator's comment: [PMID: 1729206](1992) この論文のときは配列解析からdnrIJがdaunorubicin (DNR)生合成を調節するtwo-component regulatory systemを担うと提唱されていたが、続報で訂正されている。 ↓その続報。同じ著者らによる。 [PMID: 7868593](1995) dnrJ(-) mutantはRHOを蓄積するがcarminomycin→DNRを変換できる。 配列解析でputative aminotransferaseのグループに似ている。 よって、DnrJの役割はdaunosamine生合成の中間体にamino基を付加するためであると示唆される。 --- [PMID: 9209071](1997) dTDP-L-daunosamineの生合成に必要なdnmZUV genesのクローニングと特徴づけ。 この論文においてdaunosamine生合成genesはdnmに統一され、dnrJ→dnmJに変更されている。 --- [PMID: 10631513](1999) 異種性ホストにおけるL-daunosamineの生合成と付着のための最少の情報は、dnmLMJVUTS genesによってコードされる。 Related Reference ACC Q9F837 NITE Megalo_00050 PmId PMID 16514147: In vivo characterization of the dTDP-D-desosamine pathway of the megalomicin gene cluster from Micromonospora megalomicea. (Microbiology. , 2006) PMID 20418422: TDP-L-megosamine biosynthesis pathway elucidation and megalomicin a production in Escherichia coli. (Appl Environ Microbiol. , 2010) Curator's comment: 